Regulator: KRAS
Type: protein
Organism: Homo sapiens
Identifier: P01116
Protein name: GTPase KRas

Targets:
KRAS up-regulates Glycolysis (phenotype) (indirect). PMID 27340238
KRAS up-regulates MAP4K5 (indirect). PMID 9949177
KRAS up-regulates MINK1 (indirect). PMID 16337592
KRAS up-regulates NFIL3 (indirect). PMID 10082541
KRAS down-regulates the activity of CARM1 (indirect). PMID 27840030
KRAS up-regulates the activity of BRAF by binding. PMID 21779497
KRAS up-regulates MAP3K1 by binding. PMID 7744823
KRAS up-regulates PI3K (complex) by binding. PMID 21779497
KRAS up-regulates PIK3CA by binding. PMID 21779497
KRAS up-regulates PIK3CB by binding. PMID 21779497
KRAS up-regulates PIK3CD by binding. PMID 21779497
KRAS up-regulates PIK3CG by binding. PMID 21779497, PMID 9727023
KRAS up-regulates RAF1 by binding. PMID 10882715, PMID 16293107
KRAS up-regulates the activity of RASSF1 by binding. PMID 22195963
KRAS up-regulates the activity of V-ATPase (complex) by relocalization. PMID 31827278
KRAS increases the expression of NFE2L2 by transcriptional regulation (indirect). PMID 29731393